Compound: N-Sulfonyloxy-PhIP
KEGG compound C20288

Properties:
- Formula: C13H12N4O4S
- Exact mass: 320.0579
- Mol weight: 320.33

Pathways:
- Chemical carcinogenesis - DNA adducts (map05204)

Networks:
- DNA adduct formation (cancer) (nt06250)

Cross-references:
- PubChem: 163312028
- ChEBI: 138883
